Pathway figure: Microarray analysis reveals ONC201 mediated differential mechanisms of CHOP gene regulation in metastatic and nonmetastatic colorectal cancer cells
Paper: Microarray analysis reveals ONC201 mediated differential mechanisms of CHOP gene regulation in metastatic and nonmetastatic colorectal cancer cells. Ashraf Al Madhoun, et al. Sci Rep. 2021;11:11893. PMC8178367, F5
Automatic matches of the figure's words to Homo sapiens gene names (unchecked): GALE, APP, BOK, POR, ATF4, ELF2, ATF6, BCL2, TRAF2, BAX, CASP12

Caption: Schematic showing CHOP regulation in response to ONC201 treatment. (A) Pathway analysis of genes differentially expressed in metastatic colorectal cancer LS174T cells treated with ONC201. (B) Pathway analysis of genes differentially expressed in nonmetastatic colorectal cancer SW480 cells treated with ONC201.
